Regulon: CitB regulon
Species: Corynebacterium glutamicum ATCC 13032
Database: RegPrecise 3
Biological process: Citrate utilization
Effector: Citrate
Regulator family: CitB
Regulator locus tag: cg0090
Regulog: CitB - Corynebacteriaceae
Regulator type: Transcription factor
Regulation mode: activator
Size: 6 genes in 3 operons
Method: comparative genomics reconstruction; positions are relative to the first gene's start codon

Regulated operons:
Operon citH
  Site: GATCATAATGCACAAAAGTC at -148 (score 5.7)
  citH (cg0088): Citrate transporter
Operon citA-citB
  Site: GACTTTTGTGCATTATGATC at -80 (score 5.2)
  citA (cg0089): Citrate transport regulation two-component system histidine kinase
  citB (cg0090): Citrate transport regulation two-component system response regulator, LuxR family
Operon tctC-tctB-tctA
  Site: GAGCTTGTTGTCCAAAAGTC at -43 (score 5.1)
  tctC (cg3127): Citrate TTT family transporter, subunit C
  tctB (cg3126): Citrate TTT family transporter, subunit B
  tctA (cg3125): Citrate TTT family transporter, subunit A
